Disease: Eosinophilic esophagitis
KEGG disease H01361
Category: Immune system disease

Eosinophilic esophagitis (EoE) is a chronic immune and antigen-mediated clinicopathologic disease that is characterized by eosinophil infiltration into the esophageal epithelium and results in esophageal fibrosis and dysfunction. Several factors contribute to the development of EoE, including genetic predisposition, history of allergies, and presence of environmental and food allergens. Recently, an association between a single nuclear polymorphism (SNP) in the gene encoding thymic stromal lymphopoietin (TSLP) or eotaxin-3 (CCL-26) and risk for EoE was found.

Genes
TSLP (polymorphism) (thymic stromal lymphopoietin)
CCL-26 (polymorphism) (C-C motif chemokine ligand 26)

Environmental factors
Milk
Wheat
Egg
Soy
Fish
Peanut
Dust mites
Aspergillus fumigatus
Alternaria alternata
Ragweed pollen

Pathways
Chemokine signaling pathway (hsa04062)
JAK-STAT signaling pathway (hsa04630)

Classification
Human diseases > Immune system diseases > Allergies and autoimmune diseases
Human diseases in ICD-11 classification > 13 Diseases of the digestive system > Diseases of oesophagus > DA24  Oesophagitis

Cross-references
ICD-11: DA24.1
MeSH: D057765

References
Straumann A et al. Pediatric and adult eosinophilic esophagitis: similarities and differences. Allergy 67:477-90 (2012) PMID:22313241 [gene, env_factor]
Mulder DJ and Justinich CJ. Understanding eosinophilic esophagitis: the cellular and molecular mechanisms of an emerging disease. Mucosal Immunol 4:139-47 (2011) doi:10.1038/mi.2010.88
Blanchard C et al. Eosinophilic esophagitis: pathogenesis, genetics, and therapy. J Allergy Clin Immunol 118:1054-9 (2006) doi:10.1016/j.jaci.2006.07.038
Merves J et al. Eosinophilic esophagitis. Ann Allergy Asthma Immunol 112:397-403 (2014) doi:10.1016/j.anai.2014.01.023
Ridolo E et al. Eosinophilic esophagitis: which role for food and inhalant allergens? Asia Pac Allergy 2:237-41 (2012) PMID:23130328 [env_factor]
Shahzad G et al. Role of mucosal inflammation in eosinophilic esophagitis: review of the literature. ISRN Gastroenterol 2011:468073 (2011) PMID:21991511 [env_factor]
Redd M and Schey R. Eosinophilic esophagitis: current treatment. Dig Dis Sci 58:613-20 (2013) PMID:23001405 [drug, description]
Abonia JP and Rothenberg ME. Eosinophilic esophagitis: rapidly advancing insights. Annu Rev Med 63:421-34 (2012) PMID:22034864 [drug]
Papadakis MA et al. Current Medical Diagnosis & Treatment 2013, Fifty-Second Edition The McGraw-Hill Companies, Inc. (2013) [drug]
